Organism: Pseudomonas aeruginosa PAO1
Location: Cytoplasmic Membrane
General function: regulation of transcription, DNA-templated
Specific function: DNA binding, sequence-specific DNA binding transcription factor activity, sequence-specific DNA binding

Gene Ontology:
Function: DNA binding; sequence-specific DNA binding transcription factor activity; sequence-specific DNA binding
Process: regulation of transcription, DNA-templated

Protein: probable transcriptional regulator (PA0791)